# GTP diphosphate-lyase (cyclizing; 3',5'-cyclic-GMP-forming)
KEGG reaction R00434

[Equation]
GTP <=> 3',5'-Cyclic GMP + Diphosphate

[Compounds]
- Diphosphate (C00013, H4P2O7)
- GTP (C00044, C10H16N5O14P3)
- 3',5'-Cyclic GMP (C00942, C10H12N5O7P)

[Substrate-product pairs]
- GTP / 3',5'-Cyclic GMP (RC00295)

[Pathways]
- Purine metabolism (map00230)
- Metabolic pathways (map01100)

[Enzymes]
- adenylate cyclase (EC 4.6.1.1)
- guanylate cyclase (EC 4.6.1.2)

[Orthologs]
- adenylate cyclase (K01768): budding yeast CYR1
- guanylate cyclase, other (K01769)
- adenylate cyclase, class 1 (cyaA, K05851): E. coli cyaA
- adenylate cyclase, class 2 (cyaB, K05873)
- adenylate cyclase 1 (ADCY1, K08041): human ADCY1
- adenylate cyclase 2 (ADCY2, K08042): human ADCY2
- adenylate cyclase 3 (ADCY3, K08043): human ADCY3
- adenylate cyclase 4 (ADCY4, K08044): human ADCY4
- adenylate cyclase 5 (ADCY5, K08045): human ADCY5
- adenylate cyclase 6 (ADCY6, K08046): human ADCY6
- adenylate cyclase 7 (ADCY7, K08047): human ADCY7
- adenylate cyclase 8 (ADCY8, K08048): human ADCY8
- adenylate cyclase 9 (ADCY9, K08049): human ADCY9
- anthrax edema toxin adenylate cyclase (cyaA, K11029)
- adenylate cyclase 10 (ADCY10, K11265): human ADCY10
- guanylate cyclase soluble subunit alpha (GUCY1A, K12318): human GUCY1A2, GUCY1A1
- guanylate cyclase soluble subunit beta (GUCY1B, K12319): human GUCY1B1
- heat-stable enterotoxin receptor (GUCY2C, K12320): human GUCY2C
- guanylate cyclase 2D/E (GUCY2D_E, K12321): human GUCY2F, GUCY2D
- guanylate cyclase 2F (GUCY2F, K12322): human GUCY2F
- atrial natriuretic peptide receptor 1 (NPR1, ANPRA, K12323): human NPR1
- atrial natriuretic peptide receptor 2 (NPR2, ANPRB, K12324): human NPR2
- guanylate cyclase 2G (GUCY2G, K22600)
- phytosulfokine receptor 1 (PSKR1, K27625): Arabidopsis PSKR1
- leucine-rich repeat receptor-like protein kinase PEPR (PEPR, K28089): Arabidopsis PEPR2, PEPR1
- guanylate cyclase (GC1, K29022): Arabidopsis GC1

[Cross-references]
- RHEA: 13668
